Possible Homo sapiens genes, matched automatically to the figure's text: ITK, SLC22A3, PSMB6, YY1, DLL1, NOTCH1, NOTCH2, NOTCH3, NOTCH4, MAML1, CSHL1, RBPJ, SMPX, C1QTNF3

Caption: The Notch signaling pathway and its roles in cancer metastasis. The Notch receptors are activated by the Delta-like and Jagged families of ligands expressed on adjacent cells. Upon γ-secretase-mediated proteolysis, NICD proteins translocate to the nucleus and bind to the DNA binding protein CSL, taking the place of the corepressors (CoRs). NICD forms a complex with the DNA binding protein CSL and coactivators (CoAs), leading to the transcriptional activation of Notch target genes. The activation of Notch signaling in tumor microenvironment could promote epithelial-mesenchymal transition (EMT), the anoikis-resistance of tumor cells and maintain the homeostasis of angiogenesis, the morphology of vasculatures and the self-renewal of cancer stem cells (CSCs). Reprinted from Hu et al. [] with permission from Springer.
Paper: Beyond angiogenesis blockade: targeted therapy for advanced cervical cancer. Ramez N. Eskander, et al. J Gynecol Oncol. 2014 Jul;25(3):249-259. PMC4102744, F2
Pathway figure: The Notch signaling pathway and its roles in cancer metastasis
